# TPP regulon

Organism: Prochlorococcus marinus str. MIT 9313
Source: RegPrecise 3
Regulator type: RNA regulatory element
Size: 1 genes in 1 operons
Method: comparative genomics reconstruction; positions are relative to the first gene's start codon

Regulated operons:
- thiC. Element: CAAAACACTAGGGGT... at -147 (score 66.9). Genes: thiC (PMT0160): Phosphomethylpyrimidine synthase.

Biological process: Thiamine biosynthesis
Effector: Thiamine pyrophosphate
Regulator family: RF00059
Regulog: TPP - Cyanobacteria
